Pathway: L-arginine biosynthesis
Organism: Cupriavidus metallidurans (strain ATCC 43123 / DSM 2839 / NBRC 102507 / CH34) (Ralstonia metallidurans)

Class: Amino-acid biosynthesis

Sub-pathway: L-arginine from L-ornithine and carbamoyl phosphate
Step 1 of 3: Ornithine carbamoyltransferase, gene argF (Rmet_2902), UniProt Q1LJA1, EC 2.1.3.3
  carbamoyl phosphate + L-ornithine = L-citrulline + phosphate + H(+) [RHEA:19513]
  Location: Cytoplasm
  Function: Reversibly catalyzes the transfer of the carbamoyl group from carbamoyl phosphate (CP) to the N(epsilon) atom of ornithine (ORN) to produce L-citrulline.
  Evidence for the pathway: by sequence model
Step 3 of 3: Argininosuccinate lyase, gene argH (Rmet_2751), UniProt Q1LJQ2, EC 4.3.2.1
  2-(N(omega)-L-arginino)succinate = fumarate + L-arginine [RHEA:24020]
  Location: Cytoplasm
  Evidence for the pathway: by sequence model

Sub-pathway: N(2)-acetyl-L-ornithine from L-glutamate
Step 2 of 4: Acetylglutamate kinase, gene argB (Rmet_0140), UniProt Q1LS50, EC 2.7.2.8
  N-acetyl-L-glutamate + ATP = N-acetyl-L-glutamyl 5-phosphate + ADP [RHEA:14629]
  Location: Cytoplasm
  Function: Catalyzes the ATP-dependent phosphorylation of N-acetyl-L-glutamate.
  Evidence for the pathway: by sequence model
